CYTIP (cytohesin 1 interacting protein)
Signalling relations curated in SPIKE. Organism: Homo sapiens.

Interacts with: CYTH1 (Y2H) [PMID 11867758, 17145710]